Activation mechanisms and structure basis of the cGAS‐STING signaling pathway
Breaking barriers: The cGAS‐STING pathway as a novel frontier in cancer immunotherapy. Yuheng Yan, et al. Cancer Commun (Lond). 2025 Nov;45(11). PMC12629869, F2

Activation mechanisms and structure basis of the cGAS‐STING signaling pathway. (A) Upon stimulation by dsDNA from pathogens, dead cells, tumor cells, endogenous micronuclei, or mitochondria, cGAS catalyzes the formation of 2’3’‐cGAMP, which acts as a second messenger to induce STING activation. Then STING translocates from the ER to the ERGIC and the Golgi apparatus, thereafter, activating IRF3 and NF‐κB transcription activity through TBK1 and IKKε. The downstream cascade ultimately promotes the expression of IFNs and ISGs, thus triggering inflammatory responses; (B) cGAS (PDB ID code 4LEY) has three DNA‐binding sites: site A, B, and C; (C) cGAMP (PDB ID code 4KSY) contains 2′−5′ and 3′−5′‐bonds between AMP and GMP; (D) STING (PDB ID code 6NT5) is a transmembrane protein featured by the LBD (cGAMP binding domain) and the TMD. cGAMP, 2’3’‐cyclic GMP‐AMP; cGAS, cyclic GMP‐AMP synthase; dsDNA, double‐stranded DNA; ER, endoplasmic reticulum; ERGIC, ER‐Golgi intermediate compartment; IFNs, interferons; IKKε, IkappaB kinase epsilon; IRF3, interferon regulatory factor 3; ISGs, interferon‐stimulated genes; LBD, ligand binding domain; mtDNA, mitochondrial DNA; NF‐κB, nuclear transcription factor‐kappa B; p, phosphorylation; STING, stimulator of interferon gene; TBK1, TANK‐binding kinase 1; TMD, transmembrane domain

Text mining of the figure suggests these Homo sapiens genes: CGAS, TBK1, IRF3
